Pathway: L-serine biosynthesis
Organism: Vibrio cholerae serotype O1 (strain ATCC 39315 / El Tor Inaba N16961)

Class: Amino-acid biosynthesis

Sub-pathway: L-serine from 3-phospho-D-glycerate
Step 2 of 3: Phosphoserine aminotransferase, gene serC (VC_1159), UniProt Q9KSU7, EC 2.6.1.52
  O-phospho-L-serine + 2-oxoglutarate = 3-phosphooxypyruvate + L-glutamate [RHEA:14329]
  4-(phosphooxy)-L-threonine + 2-oxoglutarate = (R)-3-hydroxy-2-oxo-4-phosphooxybutanoate + L-glutamate [RHEA:16573]
  Cofactors: pyridoxal 5'-phosphate
  Location: Cytoplasm
  Function: Catalyzes the reversible conversion of 3-phosphohydroxypyruvate to phosphoserine and of 3-hydroxy-2-oxo-4-phosphonooxybutanoate to phosphohydroxythreonine.
  Evidence for the pathway: by sequence model
Step 3 of 3: Phosphoserine phosphatase, gene VC_2345, UniProt Q9KPM2, EC 3.1.3.3
  O-phospho-L-serine + H2O = L-serine + phosphate [RHEA:21208] PMID:25848029
  O-phospho-D-serine + H2O = D-serine + phosphate [RHEA:24873] PMID:25848029
  Cofactors: Mg(2+)
  Evidence for the pathway: curator inference
